Caption: In an environment with abundant glucose the sugar will be taken up by the glucose-specific PTS and enter the glycolytic pathway yielding lactate, which is excreted. The abundance of glucose also results in inhibition of GlpK by phosphorylated EIIAGlc (crr). In a glucose-limiting state (e.g. fed larvae or nymphs), the spirochete will utilize alternative energy sources. B. burgdorferi encodes a lactate permease (LctP, BB0604) whose expression is significantly induced in both feeding larvae and nymphs. This will promote lactate uptake resulting in conversion of lactate to pyruvate and production of NADH. The elevated pyruvate level alters the PEP/pyruvate ratio resulting in lower levels of phosphorylated EIIAGlc (crr), thus decreasing the import of glucose. In addition, inhibition of GlpK will be relieved, allowing uptake and utilization of glycerol. Cellular levels of NAD+, required for continued glycolysis, would be replenished by CoADR.
Paper: Stage-Specific Global Alterations in the Transcriptomes of Lyme Disease Spirochetes During Tick Feeding and Following Mammalian Host-Adaptation. Radha Iyer, et al. Mol Microbiol. ;95(3):509-538. PMC4429771, F11
Pathway figure: Stage-Specific Global Alterations in the Transcriptomes of Lyme Disease Spirochetes During Tick Feeding and Following Mammalian Host-Adaptation
